SLC2A4 (Homo sapiens): relations recorded in Comparative Toxicogenomics Database
Gene-to-gene relations here were derived automatically, often by joining two papers through a shared chemical. They need not mean that one gene acts on the other.

SLC2A4 catalyses a step that precedes the step catalysed by F2 [PMID 2030746, 34904774, 35288162]; GJA1 [PMID 17687502, 34904774]; INS [PMID 34904774]; OAS1 [PMID 15732009, 34904774]; PANX1 [PMID 19213873, 34904774].
SLC2A4 changes the state of STAT3 [PMID 34904774]; STAT5A [PMID 34904774].
SLC2A4 controls expression of HK2 [PMID 34904774]; JAK2 [PMID 34904774]; MAP1LC3B [PMID 34904774]; PFKM [PMID 34904774]; SQSTM1 [PMID 34904774].
SLC2A4 controls production of ATP [PMID 34904774].
SLC2A4 has its expression controlled by ACACB [PMID 33957017]; ATF6 [PMID 20165829]; CEBPA [PMID 32623605]; HIF1A [PMID 27287256]; INS [PMID 26200599, 31596606, 33836827]; MALAT1 [PMID 27287256].
SLC2A4 is affected by 17beta-estradiol [PMID 19432593, 31614463, 32622090]; 2,2',4,4',5,5'-hexachlorobiphenyl [PMID 34311058]; 2,3,7,8-tetrachlorodibenzodioxine [PMID 16615095, 17107852, 20181658, 20633992, 21296121, 22298810 and 3 more]; 3-isobutyl-1-methyl-7H-xanthine [PMID 19186324, 26200599, 31596606, 33836827]; 4-phenylbutyric acid [PMID 20165829]; Arsenic [PMID 33736254]; Chitosamine [PMID 20165829]; DDE [PMID 26200599, 34311058]; DDT [PMID 25014179]; GW 9662 [PMID 28025108]; Glucosamine [PMID 20165829]; Glucose [PMID 33957017]; N(alpha)-methyl-L-tryptophan [PMID 31054353]; Rosiglitazone [PMID 10548525, 12777391, 15864539, 17148569, 18322300, 18534569 and 7 more]; S-(1,2-dichlorovinyl)-L-cysteine [PMID 35811015]; Vanadium [PMID 19000753]; Vitamin D metabolite [PMID 33836827]; aflatoxin B1 [PMID 21641981, 31555880]; aristolochic acid A [PMID 33212167]; benzo[a]pyrene [PMID 22228805, 27901495, 31555880, 32234424, 35870112]; bexarotene [PMID 10548525]; bis(2-ethylhexyl) phthalate [PMID 28025108, 31163220, 35460826]; bisphenol A [PMID 24988533, 25637671, 26779933, 27685785, 27836638, 28153594 and 9 more]; butanal [PMID 26079696]; cadmium atom [PMID 35301059].
SLC2A4 is affected by calcitriol [PMID 21592394]; cobalt dichloride [PMID 12032628]; desferrioxamine B [PMID 12032628]; dexamethasone [PMID 19186324, 26200599, 31181236, 31596606, 33836827]; dioxygen [PMID 12032628]; doxorubicin [PMID 19915844, 29803840, 34296331]; estrogen [PMID 25014179]; fenbendazole [PMID 35569513]; fructose [PMID 18063403]; haloperidol [PMID 16002093]; hexachlorobenzene [PMID 34311058]; hexadecanoic acid [PMID 22713545, 28073184, 33736254]; ivermectin [PMID 34904774]; lead(0) [PMID 31636367]; leflunomide [PMID 28988120]; lipopolysaccharide [PMID 35811015]; metformin [PMID 15864539, 18322300, 19328476, 20724125, 21870829, 22359576 and 3 more]; methapyrilene [PMID 31555880]; mirtazapine [PMID 16002093]; olanzapine [PMID 16002093]; oligosaccharide [PMID 31181236]; p-Coumaric acid [PMID 34342938]; p-coumaric acid [PMID 34342938]; perfluorooctane-1-sulfonic acid [PMID 34311058]; perfluorooctanoic acid [PMID 34311058].
SLC2A4 is affected by prochloraz [PMID 30879083]; procyanidin B1 [PMID 34342938]; propanal [PMID 26079696]; raloxifene hydrochloride [PMID 19432593]; silicon dioxide [PMID 25895662]; sodium arsenite [PMID 21396911, 22285432, 27287256, 31170414, 33743404, 37956786]; sodium azide [PMID 17957036]; sucrose; sunitinib [PMID 31533062]; tamoxifen [PMID 19432593]; testosterone [PMID 19328476, 21592394]; triclosan [PMID 30510588]; urethane [PMID 28818685]; valproic acid [PMID 32623605]; zidovudine [PMID 20032539].
SLC2A4 is in a complex with PPARG; RXRA.